Curated chemical-gene interactions, Comparative Toxicogenomics Database
Organism: Gallus gallus

Effects on cell and tissue processes:
- the compound affects embryo development, in Embryo, Nonmammalian (PMID 33571611)

Compound: Thymol (MeSH D013943)
